Organism: Pseudomonas aeruginosa PAO1
Location: Unknown
General function: oxidation-reduction process
Specific function: oxidoreductase activity, 2 iron, 2 sulfur cluster binding

Protein: hypothetical protein (PA4711)